Organism: Mus musculus
Source: miRTarBase
Content: experimentally tested microRNA to target interactions; genes are those of the organism named

Weak evidence from HITS-CLIP, PMID 21258322 (9):
Armc2, Ppp1r26, Clns1a, Utp23, Mkrn2os, Slc35e1, Tyw1, Zfp11, Ptp4a3

Weak evidence from HITS-CLIP, PMID 25083871 (1):
Pkia

microRNA: mmu-miR-3079-3p
